Pathway figure: Molecular signaling alterations induced by intracellular delivery of CagA
Paper: The Helicobacter pylori cag Pathogenicity Island. Jennifer M. Noto, et al. Methods Mol Biol. ;921:41-50. PMC3547679, Fig. 1

Caption: Molecular signaling alterations induced by intracellular delivery of CagA. Translocation of CagA by the H. pylori cag type IV secretion system leads to activation of host signaling pathways that promote epithelial responses with carcinogenic potential. CagA is phosphorylated by Src and Abl kinases, which is followed by a decrease in levels of phosphorylated-CagA via the inhibitory kinase c-src kinase (Csk). Phosphorylated CagA activates SHP2 and Erk leading to morphological changes, such as cellular elongation. Additionally, the interaction between phosphorylated-CagA and SHP2 results in inactivation of focal adhesion kinase (FAK), which can activate Src. Unphosphorylated CagA also leads to changes in epithelial cell motility and proliferation through binding Grb/Sos/Ras and activation of the Raf/MEK/Erk pathway. Unmodified CagA can also associate with the tight junction proteins ZO-1 and JAM-A as well as the adherens junction protein E-cadherin, leading to dysregulated junctional complexes.
